Reaction: N-acetylneuraminate + an oligosaccharide = a sialyloligosaccharide + H2O
Not balanced or not checked.
Compounds:
- N-acetylneuraminate (MNXM1106046; chebi:35418), C11H18NO9, charge -1, SMILES CC(=O)N[C@H]1[C@H]([C@H](O)[C@H](O)CO)OC(O)(C(=O)[O-])C[C@@H]1O
- an oligosaccharide (MNXM727756; metacycM:Oligosaccharides)
- a sialyloligosaccharide (MNXM21746; metacycM:Sialyloligosaccharides), C11H17NO9*, charge -1, SMILES [*]OC1(C(=O)[O-])C[C@H](O)[C@@H](NC(C)=O)[C@H]([C@H](O)[C@H](O)CO)O1
- H2O (WATER; mnx:WATER), H2O, charge 0, SMILES [H]O[H]

The same reaction in each source database:
- MetaCyc: a sialyloligosaccharide + H2O => an oligosaccharide + N-acetylneuraminate

Names: exo-alpha-sialidase
EC numbers: 3.2.1.18 (exo-alpha-sialidase)
Source identifiers: MetaCyc 3.2.1.18-RXN
MetaNetX MNXR115361
